mir19c (ZFIN:ZDB-MIRNAG-081208-23)
GO-CAM causal activity model. Organism: Danio rerio.

Annotated activities:
- mir19c acts causally upstream of or within retinoic acid receptor signaling pathway (part of somitogenesis) [PMID 23975936]